MIR129-2 (Homo sapiens): relations recorded in Comparative Toxicogenomics Database

MIR129-2 is affected by Resveratrol [PMID 25605016]; benzo[a]pyrene [PMID 27901495]; cadmium atom [PMID 24376830]; chromium(6+) [PMID 35101437]; valproic acid [PMID 29154799].